Pathway: glycerophospholipid metabolism
Organism: Haemophilus influenzae (strain ATCC 51907 / DSM 11121 / KW20 / Rd)

Class: Membrane lipid metabolism

Member: Glycerol-3-phosphate dehydrogenase [NAD(P)+], gene gpsA (HI_0605), UniProt P43798, EC 1.1.1.94
  dihydroxyacetone phosphate + NADH + H(+) => sn-glycerol 3-phosphate + NAD(+) [RHEA:11092]
  dihydroxyacetone phosphate + NADPH + H(+) => sn-glycerol 3-phosphate + NADP(+) [RHEA:11096]
  Location: Cytoplasm
  Function: Catalyzes the reduction of the glycolytic intermediate dihydroxyacetone phosphate (DHAP) to sn-glycerol 3-phosphate (G3P), the key precursor for phospholipid synthesis.
  Evidence for the pathway: by sequence model
